Mecamylamine
Mustela putorius furo, Comparative Toxicogenomics Database, MeSH D008464

Interactions in context:
- Mecamylamine results in decreased activity of [CHRNA4 protein alternative form binds to CHRNB2 protein alternative form] (PMID 16569710)
- Mecamylamine results in decreased activity of [CHRNA4 protein binds to CHRNB2 protein] (PMID 16569710)
